cacalol
organism not stated, Comparative Toxicogenomics Database, MeSH C497192

Effects on cell and tissue processes:
- cacalol results in increased negative regulation of cell population proliferation, in Cells (PMID 30662405)
